CACNA1F (Homo sapiens): relations recorded in HumanCyc
Pathway Commons derived these pairs by rule from the database's reactions. Any PMIDs belong to those reactions, and may not test the pair.

CACNA1F catalyses a step that follows the step catalysed by SLC24A1; SLC8A3.
CACNA1F catalyses a step that precedes the step catalysed by SLC24A1; SLC8A3.
CACNA1F controls transport of the chemical calcium(2+).